Methylmalonic Aciduria Due to Cobalamin-Related Disorders (SMP0000201, PW000208)

Organism: Homo sapiens
Category: Metabolite Pathway / Disease

Description
Methylcobalamin (MeCbl) is the cofactor of methionine synthase and involved in the conversion of homocysteine to methionine. Adenosylcobalamin (AdoCbl) is a cofactor for methylmalonyl CoA mutase converting methylmalonic acid into succinic acid. Methylmalonyl-CoA mutase is involved in key metabolic pathways, catalyzing the isomerization of methylmalonyl-CoA to succinyl-CoA. It requires its Vitamin B12 derived prosthetic group, adenosylcobalamin, to function.It catalyzes the isomerization of methylmalonyl-CoA to succinyl-CoA. It requires its Vitamin B12 derived prosthetic group, adenosylcobalamin, to function. Defects in these cofactors for methylmalonyl CoA mutase cause accumulation of ammonia in blood; methylmalonic acid in plasma; creatinine and uric acid in serum; 3-Aminoisobutyric acid, 3-Hydroxypropionic acid, 3-Hydroxyvaleric acid, glycine, methylcitric acid and methylmalonic acid in urine; and methylmalonic acid in spinal fluid. Symptoms include anemia, dehydration, growth retardation, nephrosis, respiratory distress and metabolic acidosis.

Reactions and transport
1. L-Valine => (S)-Methylmalonic acid semialdehyde; in Mitochondrial Matrix
2. NAD + (S)-Methylmalonic acid semialdehyde + Coenzyme A + Water => Propionyl-CoA + NADH + Hydrogen carbonate; enzyme: Methylmalonate-semialdehyde dehydrogenase [acylating], mitochondrial (ALDH6A1); in Cytosol
3. Adenosine triphosphate + Propionyl-CoA + Hydrogen carbonate => S-Methylmalonyl-CoA + Adenosine diphosphate + Hydrogen; enzyme: Propionyl-CoA carboxylase (PCCA, PCCB); EC 6.4.1.3; in Cytosol
4. S-Methylmalonyl-CoA => R-Methylmalonyl-CoA; enzyme: Methylmalonyl-CoA epimerase, mitochondrial (MCEE); EC 5.1.99.1; in Mitochondrial Matrix
5. R-Methylmalonyl-CoA <=> Succinyl-CoA; in Mitochondrion
6. Adenosine monophosphate + Propionyl-CoA + Pyrophosphate <=> Propinol adenylate + Adenosine triphosphate + Pantetheine; enzyme: Acetyl-coenzyme A synthetase 2-like, mitochondrial (ACSS1); EC 6.2.1.1; in Cytosol
7. Propinol adenylate <=> Adenosine monophosphate + Propionic acid; enzyme: Acyl-CoA synthetase short-chain family member 3, mitochondrial (ACSS3); EC 6.2.1.1; in Cytosol
8. Propinol adenylate + Adenosine triphosphate + Pantetheine <=> Adenosine monophosphate + Propionyl-CoA + Pyrophosphate; enzyme: Acyl-CoA synthetase short-chain family member 3, mitochondrial (ACSS3); EC 6.2.1.1; in Cytosol
9. Propinol adenylate <=> Adenosine monophosphate + Propionic acid; enzyme: Acetyl-coenzyme A synthetase 2-like, mitochondrial (ACSS1); EC 6.2.1.1; in Cytosol
10. Water + (S)-Methylmalonic acid semialdehyde + NAD => Methylmalonic acid + NADH; in Mitochondrial Matrix
11. Oxoglutaric acid + β-Alanine => L-Glutamic acid + Malonic semialdehyde; enzyme: 4-aminobutyrate aminotransferase, mitochondrial (ABAT); in Cytosol
12. NAD + Coenzyme A + Malonic semialdehyde => Carbon dioxide + Acetyl-CoA + NADH; enzyme: Methylmalonate-semialdehyde dehydrogenase [acylating], mitochondrial (ALDH6A1); in Mitochondrion
13. Adenosine triphosphate + Acetyl-CoA + Hydrogen carbonate => Adenosine diphosphate + Malonyl-CoA + Phosphoric acid; enzyme: Acetyl-CoA carboxylase 1 (ACACA); in Cytosol
14. Malonyl-CoA => Carbon dioxide + Acetyl-CoA; enzyme: Malonyl-CoA decarboxylase, mitochondrial (MLYCD); EC 4.1.1.9; in Cytosol
15. 2 Acetyl-CoA <=> Acetoacetyl-CoA + Coenzyme A; enzyme: Acetyl-CoA acetyltransferase, mitochondrial (ACAT1); EC 2.3.1.9; in Mitochondrion
16. Malonyl-CoA <=> Malonyl-CoA semialdehyde; in Cytosol
17. Malonyl-CoA semialdehyde <=> 3-Hydroxypropionyl-CoA; in Mitochondrial Matrix
18. 3-Hydroxypropionyl-CoA <=> Acrylyl-CoA + Water; enzyme: Enoyl-CoA hydratase, mitochondrial (ECHS1); EC 4.2.1.17; in Cytosol
19. Acrylyl-CoA + electron-transfer flavoprotein <=> Propionyl-CoA + Reduced electron-transfer flavoprotein; enzyme: Medium-chain specific acyl-CoA dehydrogenase, mitochondrial (ACADM); EC 1.3.8.7; in Cytosol
20. 3-Hydroxypropionyl-CoA + Water <=> Coenzyme A + Hydroxypropionic acid; enzyme: 3-hydroxyisobutyryl-CoA hydrolase, mitochondrial (HIBCH); EC 3.1.2.4; in Cytosol
21. 2-Hydroxybutyric acid + NAD <=> 2-Ketobutyric acid + NADH + Hydrogen Ion; enzyme: L-lactate dehydrogenase A-like 6B (LDHAL6B); EC 1.1.1.27; in Mitochondrial Matrix
22. Coenzyme A + 2-Ketobutyric acid + NAD => Propionyl-CoA + NADH; enzyme: branched-chain alpha-keto dehydrogenase complex (DBT, DLD, BCKDHA, BCKDHB); EC 2.3.1.168; in Mitochondrial Matrix

Linked pathways
Intestinal Microflora via Hydroxypropionic acid, Propionic acid; Tricarboxylate Transport System via Citric acid, Acetyl-CoA; Valine, Leucine, and Isoleucine Degradation (SMP0000032) via Propionyl-CoA; Citric Acid Cycle (SMP0000057) via Succinyl-CoA; Pyruvate Metabolism (SMP0000060) via Acetyl-CoA; Cysteine and Methionine Metabolism via 2-Ketobutyric acid; Glycine, Serine, and Threonine Metabolism via 2-Ketobutyric acid; Pantothenate and CoA Biosynthesis (SMP0000027) via β-Alanine

Proteins
Enoyl-CoA hydratase, mitochondrial (ECHS1, P30084); Acyl-CoA synthetase short-chain family member 3, mitochondrial (ACSS3, Q9H6R3); 2-oxoisovalerate dehydrogenase subunit alpha, mitochondrial (BCKDHA, P12694); 2-oxoisovalerate dehydrogenase subunit beta, mitochondrial (BCKDHB, P21953); Medium-chain specific acyl-CoA dehydrogenase, mitochondrial (ACADM, P11310); Acetyl-CoA acetyltransferase, mitochondrial (ACAT1, P24752); 4-aminobutyrate aminotransferase, mitochondrial (ABAT, P80404); Malonyl-CoA decarboxylase, mitochondrial (MLYCD, O95822); Methylmalonyl-CoA epimerase, mitochondrial (MCEE, Q96PE7); Propionyl-CoA carboxylase alpha chain, mitochondrial (PCCA, P05165); Propionyl-CoA carboxylase beta chain, mitochondrial (PCCB, P05166); 3-hydroxyisobutyryl-CoA hydrolase, mitochondrial (HIBCH, Q6NVY1); L-lactate dehydrogenase A-like 6B (LDHAL6B, Q9BYZ2); Lipoamide acyltransferase component of branched-chain alpha-keto acid dehydrogenase complex, mitochondrial (DBT, P11182); Acetyl-CoA carboxylase 1 (ACACA, Q13085); Acetyl-coenzyme A synthetase 2-like, mitochondrial (ACSS1, Q9NUB1); Methylmalonate-semialdehyde dehydrogenase [acylating], mitochondrial (ALDH6A1, Q02252); Dihydrolipoyl dehydrogenase, mitochondrial (DLD, P09622)

Metabolites
(S)-Methylmalonic acid semialdehyde; 2-Hydroxybutyric acid; 2-Ketobutyric acid; 3-Hydroxypropionyl-CoA; Acetoacetyl-CoA; Acetyl-CoA; Acrylyl-CoA; Adenosine diphosphate; Adenosine monophosphate; Adenosine triphosphate; Carbon dioxide; Citric acid; Coenzyme A; Hydrogen; Hydrogen Ion; Hydrogen carbonate; Hydroxypropionic acid; L-Glutamic acid; L-Valine; Malonic semialdehyde; Malonyl-CoA; Malonyl-CoA semialdehyde; Methylmalonic acid; NAD; NADH; Oxoglutaric acid; Pantetheine; Phosphoric acid; Propinol adenylate; Propionic acid; Propionyl-CoA; Pyrophosphate; R-Methylmalonyl-CoA; Reduced electron-transfer flavoprotein; S-Methylmalonyl-CoA; Succinyl-CoA; Water; electron-transfer flavoprotein; β-Alanine

References
PMID 43301, PMID 16752391, PMID 11481338, PMID 15815621, PMID 1980486, PMID 1670635, PMID 2567699, PMID 10417274, PMID 10455107, PMID 9869665, PMID 7732023, PMID 12810950, PMID 15333468, PMID 1979337